MNXR186166: naringenin 3'-hydroxylase

Reaction: (S)-eriodictyol + Flavin + H2O = Reduced flavin + O2 + (2S)-naringenin
Not balanced or not checked.

The same reaction in each source database:
- ModelSEED rxn45207 (naringenin 3'-hydroxylase): O2 + Naringenin + Reduced flavin = H2O + H+ + Eriodictyol + Flavin
